Pathway figure: Ginsenoside Rh2 reduces depression in offspring of mice with maternal toxoplasma infection during pregnancy by inhibiting microglial activation via the HMGB1/TLR4/NFKB signaling pathway
Paper: PMC8753429
Text mining of the figure suggests these Homo sapiens genes: MICE, HMGB1, TLR4
